YNCI0011W (SGD:S000006556)
GO-CAM causal activity model. Organism: Saccharomyces cerevisiae S288C.

Annotated activities:
- YNCI0011W acts in translational elongation [curator inference: PMID 9023104]
- YNCI0011W has triplet codon-amino acid adaptor activity [match to sequence model: PMID 9023104]
Other statements:
- YNCI0011W (located in cytosol) [curator inference: PMID 9023104]